Terpenoid backbone biosynthesis; rn01100 Metabolic pathways; rn01110 Biosynthesis of secondary metabolites in Acinetobacter baumannii ATCC 19606 = CIP 70.34 = JCM 6841
Subsystem of Curated model of A. baumannii ATCC 19606 (BioModels MODEL2406250008), a genome-scale metabolic model of Acinetobacter baumannii ATCC 19606 = CIP 70.34 = JCM 6841. It holds 6 reactions and 5 genes.

- 2-Phospho-4-(cytidine 5'-diphospho)-2-C-methyl-D-erythritol -> 2-C-Methyl-D-erythritol 2,4-cyclodiphosphate + CMP in the cytoplasm. 2-Phospho-4-(cytidine 5'-diphospho)-2-C-methyl-D-erythritol CMP-lyase (cyclizing) (EC 4.6.1.12), encoded by PROKKA_02641.
- 1-Deoxy-D-xylulose 5-phosphate + NADPH + H+ -> 2-C-Methyl-D-erythritol 4-phosphate + NADP+ in the cytoplasm. 1-Deoxy-D-xylulose-5-phosphate isomeroreductase (EC 1.1.1.267), encoded by PROKKA_02652.
- 2-C-Methyl-D-erythritol 4-phosphate + CTP -> 4-(Cytidine 5'-diphospho)-2-C-methyl-D-erythritol + Diphosphate in the cytoplasm. CTP: 2-C-Methyl-D-erythritol 4-phosphate cytidylyltransferase (EC 2.7.7.60), encoded by PROKKA_02739.
- 1-Hydroxy-2-methyl-2-butenyl 4-diphosphate + NADH + H+ -> NAD+ + Isopentenyl diphosphate in the cytoplasm. isopentenyl-diphosphate:NAD+ oxidoreductase (EC 1.17.1.2), encoded by PROKKA_01473.
- Dimethylallyl diphosphate + Isopentenyl diphosphate -> Geranyl diphosphate + Diphosphate in the cytoplasm. Dimethylallyl-diphosphate:isopentenyl-diphosphate dimethylallyltranstransferase (EC 2.5.1.1), encoded by PROKKA_01832.
- Geranyl diphosphate + Isopentenyl diphosphate -> trans,trans-Farnesyl diphosphate + Diphosphate in the cytoplasm. Geranyl-diphosphate:isopentenyl-diphosphate geranyltrans-transferase (EC 2.5.1.10), encoded by PROKKA_01832.

Genes: PROKKA_01832, PROKKA_02739, PROKKA_02641, PROKKA_02652, PROKKA_01473